Organism: Homo sapiens
Source: DisGeNet, disease

Members (2):
EPM2A, NHLRC1

Category: Lafora Body Disease, Late Onset